MNXR193589: methylenetetrahydrofolate reductase (NADPH)

Reaction: a 5-methyltetrahydrofolate (MNXM1101162) + NADP(+) (MNXM5) = a 5,10-methylenetetrahydrofolate (MNXM162297) + NADPH (MNXM738702)
Not balanced or not checked.
EC numbers: 1.5.1.53 (methylenetetrahydrofolate reductase (NADPH))

The same reaction in each source database:
- MetaCyc RXN-21991: a 5-methyltetrahydrofolate + NADP+ <= a 5,10-methylenetetrahydrofolate + NADPH + H+
